3-Phosphatidyl-1'-(3'-O-L-lysyl)glycerol (cpd12556) in ModelSEED biochemistry

formula C14H26N2O11PR2, charge 1, mass 429.0; SMILES *C(=O)OC[C@H](COP(=O)([O-])OC[C@@H](O)COC(=O)[C@@H]([NH3+])CCCC[NH3+])OC(*)=O

Synonyms: 1,2-diacyl-sn-glycero-3-phospho-1'-(3'-O-L-lysyl)-sn-glycerol; 3-O-L-lysyl-1-O-phosphatidylglycerol; 3-O-L-Lysyl-1-O-phosphatidylglycerol; 3-PHOSPHATIDYL-3-O-L-LYSYLGLYCEROL; 3-phosphatidyl-(3'-O-L-lysyl)glycerol; LPG; lysyl-phosphatidylglycerol

KEGG C04482; MetaCyc 3-PHOSPHATIDYL-3-O-L-LYSYLGLYCEROL; ChEBI 75792

Formed in:
- L-Lysyl-tRNA + Phosphatidylglycerol <=> tRNA + 3-Phosphatidyl-1'-(3'-O-L-lysyl)glycerol (rxn06481, EC 2.3.2.3)
- H+ + Charged-LYS-tRNAs + L-1-PHOSPHATIDYL-GLYCEROL <=> 3-Phosphatidyl-1'-(3'-O-L-lysyl)glycerol + LYS-tRNAs (rxn20065, EC 2.3.2.3)
- L-Lysyl-tRNA + Phosphatidylglycerol <=> tRNA(Lys) + 3-Phosphatidyl-1'-(3'-O-L-lysyl)glycerol (rxn39422)
- 3-Phosphatidyl-1'-(3'-O-L-lysyl)glycerol [inside] <=> 3-Phosphatidyl-1'-(3'-O-L-lysyl)glycerol [outside] (rxn44482)